a 1-acyl-2-(9Z)-octadecenoyl-sn-glycero-3-phosphocholine + 2 Fe(II)-[cytochrome b5] + O2 + 2 H(+) = 1-acyl-2-(9Z,12Z)-octadecadienoyl-sn-glycero-3-phosphocholine + 2 Fe(III)-[cytochrome b5] + 2 H2O
Rhea reaction RHEA:66456

Left side:
- a 1-acyl-2-(9Z)-octadecenoyl-sn-glycero-3-phosphocholine [1-acyl-2-oleoyl-sn-glycero-3-phosphocholine betaine]: CHEBI:58293; formula C27H51NO8PR, charge 0; SMILES *C(=O)OC[C@H](COP(=O)([O-])OCC[N+](C)(C)C)OC(=O)CCCCCCC/C=C\CCCCCCCC
- O2 [dioxygen]: CHEBI:15379; formula O2, charge 0; SMILES O=O
- 2 x Fe(II)-[cytochrome b5]: GENERIC:10438; reactive part Fe(2+) (CHEBI:29033)
- 2 x H(+) [hydron]: CHEBI:15378; formula H, charge 1; SMILES [H+]
Right side:
- 1-acyl-2-(9Z,12Z)-octadecadienoyl-sn-glycero-3-phosphocholine [1-acyl-2-linoleoyl-sn-glycero-3-phosphocholine betaine]: CHEBI:60000; formula C27H49NO8PR, charge 0; SMILES *C(=O)OC[C@H](COP(=O)([O-])OCC[N+](C)(C)C)OC(=O)CCCCCCC/C=C\C/C=C\CCCCC
- 2 x Fe(III)-[cytochrome b5]: GENERIC:10439; reactive part Fe(3+) (CHEBI:29034)
- 2 x H2O [water]: CHEBI:15377; formula H2O, charge 0; SMILES O
Reaction SMILES (left to right): *C(=O)OC[C@H](COP(=O)([O-])OCC[N+](C)(C)C)OC(=O)CCCCCCC/C=C\CCCCCCCC.[Fe+2].[Fe+2].O=O.[H+].[H+]>>*C(=O)OC[C@H](COP(=O)([O-])OCC[N+](C)(C)C)OC(=O)CCCCCCC/C=C\C/C=C\CCCCC.[Fe+3].[Fe+3].[H]O[H].[H]O[H]
Status: approved, chemically balanced.
Gene Ontology function: GO:0050184 acyl-lipid omega-6 desaturase (cytochrome b5) activity
Cross-references: MetaCyc PHOSPHATIDYLCHOLINE-DESATURASE-RXN; KEGG R03475
Specific form of: a (9Z)-octadecenoyl-containing glycerolipid + 2 Fe(II)-[cytochrome b5] + O2 + 2 H(+) = a (9Z,12Z)-octadecadienoyl-containing glycerolipid + 2 Fe(III)-[cytochrome b5] + 2 H2O (RHEA:46332)

Literature: PMID:1730697, PMID:2264826, PMID:475773
